Olfr898 (MGI:MGI:3030732)
GO-CAM causal activity model. Organism: Mus musculus.

Annotated activities:
- Or8c20 acts causally upstream of or within sensory perception of smell [PMID 14611657]
- Or8c20 acts causally upstream of or within G protein-coupled receptor signaling pathway [PMID 14611657]
- Or8c20 has olfactory receptor activity [PMID 14611657]
Other statements:
- Or8c20 (located in membrane) [PMID 14611657]